Organism: Burkholderia mallei (strain ATCC 23344)

Sub-pathway: glycine from L-threonine
Step 1 of 2: L-threonine 3-dehydrogenase, gene tdh (BMAA0006), UniProt Q62EL5, EC 1.1.1.103
  L-threonine + NAD(+) = (2S)-2-amino-3-oxobutanoate + NADH + H(+) [RHEA:13161]
  Cofactors: Zn(2+)
  Location: Cytoplasm
  Function: Catalyzes the NAD(+)-dependent oxidation of L-threonine to 2-amino-3-ketobutyrate.
  Evidence for the pathway: by sequence model

Pathway: L-threonine degradation via oxydo-reductase pathway (amino-acid degradation) in Burkholderia mallei (strain ATCC 23344).
